BRE1 E3 ubiquitin ligase complex
Organism: Homo sapiens
Complex Portal accession: CPX-8344
Also called: RNF20-RNF40 E3 ubiquitin ligase complex; BRE1A-BRE1B E3 ubiquitin ligase complex

E3 ubiqitin ligase complex which ubiquitinates Lys-120 of histone H2B. This then acts as a epigenetic tag for both transcriptional activation and repression of specific genes potentially, in some cases via recruitment by TP53 (P04637). Interacts with the PAF1 (CPX-2381) complex, which plays a role in transcriptional elongation and also with RNA polymerase II (CPX-2387/CPX-7481) via the WAC adapter protein (Q9BTA9).

Properties: Each of these E3 ligase proteins is capable of forming a functional homodimer that catalyzes H2B Lys-120 ubiquitylation in vitro but both proteins appear to be required for in vivo activity.

Gene Ontology: histone H2B C-terminal K residue ubiquitin ligase activity (GO:0140850); regulation of DNA-templated transcription (GO:0006355); BRE1 E3 ubiquitin ligase complex (GO:1990352)

Components:
1. RNF40 (E3 ubiquitin-protein ligase BRE1B, UniProt O75150)
2. RNF20 (E3 ubiquitin-protein ligase BRE1A, UniProt Q5VTR2)

EC: 2.3.2.27
Reactome: R-HSA-8942086
Evidence: physical interaction evidence used in manual assertion (ECO:0000353); intact:EBI-6112295
References: PMID 35954248, PMID 31152661, PMID 16307923